The consequences of perturbation of CUL4CRBN E3 ligase function
Chemical approaches to targeted protein degradation through modulation of the ubiquitin–proteasome pathway. Ian Collins, et al. Biochem J. 2017 Apr 1;474(7):1127-1147. PMC5350610, F3

(A) The role of CRL4CRBN in mediating protein homeostasis of endogenous substrates (Meis2 and glutamine synthetase); the conserved tritryptophan pocket that binds IMiDs is highlighted. (B) Known protein substrates of consequence (for example, Aiolos, Ikaros, CK1α, and GSPT1) whose rate of degradation is altered in response to the binding of thalidomide to the tritryptophan pocket of CRL4CRBN; as yet undiscovered substrates are denoted by X and Y.

Candidate Homo sapiens genes, from OCR of the figure and alias matching: CRBN, DDB1, MEIS2, GSPT1
